alcohol-forming fatty acyl-CoA reductase (NADH)
Rhea reaction RHEA:84767

Enzyme classification: EC 1.2.1.108, alcohol-forming fatty acyl-CoA reductase (NADH)
Equation: a long-chain fatty acyl-CoA + 2 NADH + 2 H(+) = a long-chain primary fatty alcohol + 2 NAD(+) + CoA
Left side:
- a long-chain fatty acyl-CoA [long-chain fatty acyl-CoA(4−)]: CHEBI:83139; formula C22H31N7O17P3SR, charge -4; SMILES *C(=O)SCCNC(=O)CCNC(=O)[C@H](O)C(C)(C)COP(=O)([O-])OP(=O)([O-])OC[C@H]1O[C@@H](n2cnc3c(N)ncnc32)[C@H](O)[C@@H]1OP(=O)([O-])[O-]
- 2 x NADH [NADH(2−)]: CHEBI:57945; formula C21H27N7O14P2, charge -2; SMILES NC(=O)C1=CN([C@@H]2O[C@H](COP(=O)([O-])OP(=O)([O-])OC[C@H]3O[C@@H](n4cnc5c(N)ncnc54)[C@H](O)[C@@H]3O)[C@@H](O)[C@H]2O)C=CC1
- 2 x H(+) [hydron]: CHEBI:15378; formula H, charge 1; SMILES [H+]
Right side:
- a long-chain primary fatty alcohol [long-chain primary fatty alcohol]: CHEBI:77396; formula CH3OR, charge 0; SMILES *CO
- CoA [coenzyme A(4−)]: CHEBI:57287; formula C21H32N7O16P3S, charge -4; SMILES CC(C)(COP(=O)([O-])OP(=O)([O-])OC[C@H]1O[C@@H](n2cnc3c(N)ncnc32)[C@H](O)[C@@H]1OP(=O)([O-])[O-])[C@@H](O)C(=O)NCCC(=O)NCCS
- 2 x NAD(+) [NAD(1−)]: CHEBI:57540; formula C21H26N7O14P2, charge -1; SMILES NC(=O)c1ccc[n+]([C@@H]2O[C@H](COP(=O)([O-])OP(=O)([O-])OC[C@H]3O[C@@H](n4cnc5c(N)ncnc54)[C@H](O)[C@@H]3O)[C@@H](O)[C@H]2O)c1
Reaction SMILES (left to right): *C(=O)SCCNC(=O)CCNC(=O)[C@H](O)C(C)(C)COP(=O)([O-])OP(=O)([O-])OC[C@H]1O[C@@H](N2C=NC3=C2N=CN=C3N)[C@H](O)[C@@H]1OP(=O)([O-])[O-].NC(=O)C1=CN([C@@H]2O[C@H](COP(=O)([O-])OP(=O)([O-])OC[C@H]3O[C@@H](N4C=NC5=C4N=CN=C5N)[C@H](O)[C@@H]3O)[C@@H](O)[C@H]2O)C=CC1.NC(=O)C1=CN([C@@H]2O[C@H](COP(=O)([O-])OP(=O)([O-])OC[C@H]3O[C@@H](N4C=NC5=C4N=CN=C5N)[C@H](O)[C@@H]3O)[C@@H](O)[C@H]2O)C=CC1.[H+].[H+]>>*CO.NC(=O)C1=CC=C[N+]([C@@H]2O[C@H](COP(=O)([O-])OP(=O)([O-])OC[C@H]3O[C@@H](N4C=NC5=C4N=CN=C5N)[C@H](O)[C@@H]3O)[C@@H](O)[C@H]2O)=C1.NC(=O)C1=CC=C[N+]([C@@H]2O[C@H](COP(=O)([O-])OP(=O)([O-])OC[C@H]3O[C@@H](N4C=NC5=C4N=CN=C5N)[C@H](O)[C@@H]3O)[C@@H](O)[C@H]2O)=C1.CC(C)(COP(=O)([O-])OP(=O)([O-])OC[C@H]1O[C@@H](N2C=NC3=C2N=CN=C3N)[C@H](O)[C@@H]1OP(=O)([O-])[O-])[C@@H](O)C(=O)NCCC(=O)NCCS
Status: approved, chemically balanced.
Cross-references: MetaCyc RXN-25144; KEGG R13539
General form of 3 reaction(s):
- tetradecanoyl-CoA + 2 NADH + 2 H(+) = tetradecan-1-ol + 2 NAD(+) + CoA (RHEA:86771)
- hexadecanoyl-CoA + 2 NADH + 2 H(+) = hexadecan-1-ol + 2 NAD(+) + CoA (RHEA:86775)
- (7Z)-hexadecenoyl-CoA + 2 NADH + 2 H(+) = (7Z)-hexadecen-1-ol + 2 NAD(+) + CoA (RHEA:86779)

Literature: PMID:20195781, PMID:4313936
